Tryptophan metabolism in Arabidopsis thaliana
Subsystem of OptFlux repository model AraGEM, a genome-scale metabolic model of Arabidopsis thaliana. It holds 20 reactions and 43 genes.

reaction | equation | compartment | EC | gene rule | PMID
R00238_c: acetyl-CoA C-acyltransferase, putative / 3-ketoacyl-CoA thiolase, putative | 2 Acetyl-CoA ⇌ CoA_c + Acetoacetyl-CoA | cytosol | 2.3.1.16, 2.3.1.9 | PKT4 [AT1G04710] or PKT3 [AT2G33150] or ACAT2 [AT5G48230] or KAT5 [AT5G48880] | -
R01933_c: 2-oxoglutarate dehydrogenase E1 component, putative / oxoglutarate decarboxylase, putative / alpha-ketoglutaric dehydrogenase, putative | 2-Oxoadipate + CoA_c + NAD+ → Glutaryl-CoA + CO2_c + NADH + H+_c | cytosol | 1.8.1.4, 2.3.1.61 | mtLPD1 [AT1G48030] or LPD1 [AT3G16950] or mtLPD2 [AT3G17240] or AT4G16155 or AT4G26910 or AT5G55070 | -
R02488_c: short-chain acyl-CoA oxidase | Glutaryl-CoA + Acceptor → Crotonoyl-CoA + Reduced acceptor + CO2_c | cytosol | 1.3.99.7 | - | -
R00238_m: acetyl-CoA C-acyltransferase, putative / 3-ketoacyl-CoA thiolase, putative | 2 Acetyl-CoA ⇌ CoA_m + Acetoacetyl-CoA | mitochondrion | 2.3.1.9 | ACAT2 [AT5G48230] | -
R00238_p: acetyl-CoA C-acyltransferase, putative / 3-ketoacyl-CoA thiolase, putative | 2 Acetyl-CoA ⇌ CoA + Acetoacetyl-CoA | plastid | 2.3.1.9 | ACAT2 [AT5G48230] | -
R00238_x: acetyl-CoA C-acyltransferase, putative / 3-ketoacyl-CoA thiolase, putative | 2 Acetyl-CoA ⇌ CoA_x + Acetoacetyl-CoA | peroxisome | 2.3.1.9 | ACAT2 [AT5G48230] | -
R02173_c: copper amine oxidase, putative | Tryptamine + H2O_c + Oxygen_c → Indole-3-acetaldehyde + NH3_c + H2O2 | cytosol | 1.4.3.22, 1.4.3.4 | - | -
R02678_c: aldehyde dehydrogenase, mitochondrial (ALDH3) | Indole-3-acetaldehyde + NAD+ + H2O_c → Indole-3-acetate + NADH + H+_c | cytosol | 1.2.1.3 | ALDH2B7 [AT1G23800] or ALDH7B4 [AT1G54100] or ALDH2B4 [AT3G48000] or ALDH3I1 [AT4G34240] | -
R02670_c: catalase 3 (SEN2) | 2 3-Hydroxyanthranilate + 2 Oxygen_c → Cinnavalininate + 2 H2O2 | cytosol | 1.11.1.6 | CAT3 [AT1G20620] or CAT1 [AT1G20630] or CAT2 [AT4G35090] | -
R02671_c: protein arginine N-methyltransferase family protein | 3-Hydroxyanthranilate + Activated methyl group → 3-Methoxyanthranilate | cytosol | 2.1.1.- | AT1G50000 or PRMT1A [AT2G19670] or DIM1A [AT2G47420] or AT3G13180 or PRMT6 [AT3G20020] or AT3G27180 or PRMT7 [AT4G16570] or PRMT11 [AT4G29510] or AT5G57300 or DIM1B [AT5G66360] | -
R02912_c: protein arginine N-methyltransferase family protein | 3-(2-Aminoethyl)-1H-indol-5-ol + Activated methyl group → 5-Methoxytryptamine | cytosol | 2.1.1.- | AT1G50000 or PRMT1A [AT2G19670] or DIM1A [AT2G47420] or AT3G13180 or PRMT6 [AT3G20020] or AT3G27180 or PRMT7 [AT4G16570] or PRMT11 [AT4G29510] or AT5G57300 or DIM1B [AT5G66360] | -
R03026_x: enoyl-CoA hydratase/isomerase family protein | Crotonoyl-CoA + H2O_x ⇌ (S)-3-Hydroxybutanoyl-CoA | peroxisome | 4.2.1.17 | MFP2 [AT3G06860] or ECHIA [AT4G16210] or AT4G16800 or AIM1 [AT4G29010] | -
R03664_c: tRNA synthetase class I (W and Y) family protein | ATP_c + L-Tryptophan + tRNA(Trp)_c → AMP_c + Pyrophosphate_c + L-Tryptophanyl-tRNA(Trp)_c | cytosol | 6.1.1.2 | AT3G04600 | -
R03955_c: protein arginine N-methyltransferase family protein | Xanthurenic acid → 8-Methoxykynurenate | cytosol | 2.1.1.- | AT1G50000 or PRMT1A [AT2G19670] or DIM1A [AT2G47420] or AT3G13180 or PRMT6 [AT3G20020] or AT3G27180 or PRMT7 [AT4G16570] or PRMT11 [AT4G29510] or AT5G57300 or DIM1B [AT5G66360] | -
R04094_c: glycosyl hydrolase family 1 protein | Glucobrassicin + H2O_c → 3-Indoleacetonitrile + D-Glucose + Sulfate_c + Sulfur | cytosol | 3.2.1.147 | BGLU28 [AT2G44460] or BGLU29 [AT2G44470] or PEN2 [AT2G44490] | -
R03093_c: nitrilase 2 (NIT2) | 3-Indoleacetonitrile + 2 H2O_c → Indole-3-acetate + NH3_c | cytosol | 3.5.5.1 | NIT2 [AT3G44300] or NIT3 [AT3G44320] or NIT4 [AT5G22300] | -
R04172_c: 2,3-biphosphoglycerate-independent phosphoglycerate mutase family protein / phosphoglyceromutase family protein | 3-Hydroxy-L-kynurenine → 3-Hydroxykynurenamine + CO2_c | cytosol | 4.1.1.- | AT4G09520 | -
R04903_c: aldehyde dehydrogenase, mitochondrial (ALDH3) | 5-Hydroxyindoleacetaldehyde + NAD+ + H2O_c → 5-Hydroxyindoleacetate + H+_c + NADH | cytosol | 1.2.1.3 | ALDH2B7 [AT1G23800] or ALDH7B4 [AT1G54100] or ALDH2B4 [AT3G48000] or ALDH3I1 [AT4G34240] | -
R04906_c: RUB1-conjugating enzyme, putative | 5-Hydroxyindoleacetate → 5-Hydroxyindoleacetylglycine | cytosol | 6.3.2.- | - | -
R04910_c: isoflavone reductase, putative | 5-(3'-Carboxy-3'-oxopropenyl)-4,6-dihydroxypicolinate + NADPH → 5-(3'-Carboxy-3'-oxopropyl)-4,6-dihydroxypicolinate + NADP+ | cytosol | 1.3.1.- | AT1G74470 or AT1G75280 or CER10 [AT3G55360] or PRR2 [AT4G13660] | -

Genes: PKT4, PKT3, ACAT2, KAT5, mtLPD1, LPD1, mtLPD2, AT4G16155, AT4G26910, AT5G55070, CAT3, CAT1, CAT2, AT1G50000, PRMT1A, DIM1A, AT3G13180, PRMT6, AT3G27180, PRMT7, PRMT11, AT5G57300, DIM1B, ALDH2B7, ALDH7B4, ALDH2B4, ALDH3I1, MFP2, ECHIA, AT4G16800, AIM1, NIT2, NIT3, NIT4, AT3G04600, BGLU28, BGLU29, PEN2, AT4G09520, AT1G74470, AT1G75280, CER10, PRR2